Causal activity model. Organism: Mus musculus.

1. activity of Pou2af2 [mutant phenotype: PMID 34390512]
   is causally upstream of or within step 2 (cell differentiation) [mutant phenotype: PMID 34390512]
2. cell differentiation
   occurs in: tuft cell [PMID 34390512]
3. protein binding, enabled by Pou2f3 [physical interaction: PMID 34390512]
4. protein binding, enabled by Pou2af2 [physical interaction: PMID 34390512]
5. protein binding, enabled by Pou2af3 [physical interaction: PMID 34390512]

Gene products: Pou2af2, Pou2af3, Pou2f3

Model: Pou2af2, Pou2af2, Pou2af3 mouse PMID:34390512